Reactions recorded in ECMDB (Escherichia coli K-12 MG1655)

PG(16:1(9Z)/16:1(9Z)) + PE(16:1(9Z)/19:iso) => CL(16:1(9Z)/16:1(9Z)/19:0cycv8c/16:1(9Z)) + Ethanolamine (PW_R004475)
PG(16:1(9Z)/16:1(9Z)) + PE(17:0cycw7c/19:iso) => Ethanolamine + CL(16:1(9Z)/16:1(9Z)/19:0cycv8c/17:0cycw7c) (PW_R004476)
PG(16:1(9Z)/16:1(9Z)) + PE(18:1(9Z)/19:iso) => Ethanolamine + CL(16:1(9Z)/16:1(9Z)/19:0cycv8c/18:1(9Z)) (PW_R004477)
PG(16:1(9Z)/16:1(9Z)) + PE(19:iso/19:iso) => CL(16:1(9Z)/16:1(9Z)/19:0cycv8c/19:0cycv8c) + Ethanolamine (PW_R004478)
PG(16:1(9Z)/16:1(9Z)) + PE(14:0/17:0cycw7c) => Ethanolamine + CL(16:1(9Z)/17:0cycw7c/14:0/16:1(9Z)) (PW_R004479)
PE(17:0cycw7c/17:0cycw7c) + PG(14:0/16:1(9Z)) => Ethanolamine + CL(16:1(9Z)/17:0cycw7c/14:0/17:0cycw7c) (PW_R004480)
PG(16:1(9Z)/16:1(9Z)) + PE(14:0/17:0cycw7c) => CL(16:1(9Z)/17:0cycw7c/16:1(9Z)/14:0) + Ethanolamine (PW_R004481)
PG(16:1(9Z)/16:1(9Z)) + PE(17:0cycw7c/17:0cycw7c) => Ethanolamine + CL(16:1(9Z)/17:0cycw7c/16:1(9Z)/17:0cycw7c) (PW_R004482)
PE(17:0cycw7c/17:0cycw7c) + PG(14:0/16:1(9Z)) => CL(16:1(9Z)/17:0cycw7c/17:0cycw7c/14:0) + Ethanolamine (PW_R004483)
Water + Palmityl-CoA => Coenzyme A + Hydrogen ion + Palmitic acid (PMID 21988831)
PE(17:0cycw7c/17:0cycw7c) + PG(16:1(9Z)/16:1(9Z)) => Ethanolamine + CL(16:1(9Z)/17:0cycw7c/17:0cycw7c/16:1(9Z)) (PW_R004484)
PE(17:0cycw7c/17:0cycw7c) + PG(16:1(9Z)/17:0) => CL(16:1(9Z)/17:0cycw7c/17:0cycw7c/17:0cycw7c) + Ethanolamine (PW_R004485)
PE(17:0cycw7c/17:0cycw7c) + PG(16:1(9Z)/18:1(9Z)) => Ethanolamine + CL(16:1(9Z)/17:0cycw7c/17:0cycw7c/18:1(9Z)) (PW_R004486)
PG(16:1(9Z)/19:iso) + PE(17:0cycw7c/17:0cycw7c) => CL(16:1(9Z)/17:0cycw7c/17:0cycw7c/19:0cycv8c) + Ethanolamine (PW_R004487)
PE(17:0cycw7c/17:0cycw7c) + PG(16:1(9Z)/18:1(9Z)) => CL(16:1(9Z)/17:0cycw7c/18:1(9Z)/17:0cycw7c) + Ethanolamine (PW_R004489)
PG(18:1(9Z)/18:1(9Z)) + PE(16:1(9Z)/17:0) => Ethanolamine + CL(16:1(9Z)/17:0cycw7c/18:1(9Z)/18:1(9Z)) (PW_R004490)
PE(17:0cycw7c/17:0cycw7c) + PG(16:1(9Z)/19:iso) => Ethanolamine + CL(16:1(9Z)/17:0cycw7c/19:0cycv8c/17:0cycw7c) (PW_R004491)
PG(16:1(9Z)/19:iso) + PE(17:0cycw7c/19:iso) => CL(16:1(9Z)/17:0cycw7c/19:0cycv8c/19:0cycv8c) + Ethanolamine (PW_R004492)
PG(14:0/14:0) + PE(16:1(9Z)/18:1(9Z)) => CL(16:1(9Z)/18:1(9Z)/14:0/14:0) + Ethanolamine (PW_R004493)
PE(14:0/18:1(9Z)) + PG(16:1(9Z)/16:1(9Z)) => Ethanolamine + CL(16:1(9Z)/18:1(9Z)/14:0/16:1(9Z)) (PW_R004494)
Water + Tetradecanoyl-CoA => Coenzyme A + Hydrogen ion + tetradecanoate (n-C14:0) (PMID 21988831)
PE(14:0/16:1(9Z)) + PG(18:1(9Z)/18:1(9Z)) => CL(16:1(9Z)/18:1(9Z)/14:0/18:1(9Z)) + Ethanolamine (PW_R004495)
PE(14:0/18:1(9Z)) + PG(16:1(9Z)/16:1(9Z)) => Ethanolamine + CL(16:1(9Z)/18:1(9Z)/16:1(9Z)/14:0) (PW_R004496)
PG(16:1(9Z)/16:1(9Z)) + PE(17:0/18:1(11Z)) => CL(16:1(9Z)/18:1(9Z)/16:1(9Z)/17:0cycw7c) + Ethanolamine (PW_R004497)
PG(16:1(9Z)/16:1(9Z)) + PE(18:1(9Z)/18:1(9Z)) => Ethanolamine + CL(16:1(9Z)/18:1(9Z)/16:1(9Z)/18:1(9Z)) (PW_R004498)
PE(18:0/16:0) + PG(16:0/16:0) => Ethanolamine + CL(18:1(9Z)/15:0cyclo/19:0cycv8c/18:1(9Z)) (PW_R004500)
PE(17:0/16:0) + PG(16:0/16:0) => Ethanolamine + CL(18:1(9Z)/16:0/17:0cycw7c/18:1(9Z)) (PW_R004508)
PE(19:0/17:0) + PG(14:0/14:0) => Ethanolamine + CL(18:1(9Z)/16:0/18:1(9Z)/16:0) (PW_R004510)
PG(16:1(9Z)/16:1(9Z)) + PE(18:1(9Z)/19:iso) => CL(16:1(9Z)/18:1(9Z)/16:1(9Z)/19:0cycv8c) + Ethanolamine (PW_R004511)
PE(17:0/16:0) + PG(16:0/16:0) => Ethanolamine + CL(18:1(9Z)/16:0/18:1(9Z)/17:0cycw7c) (PW_R004514)
PE(16:1(9Z)/18:1(9Z)) + PE(17:0cycw7c/17:0cycw7c) => Ethanolamine + CL(16:1(9Z)/18:1(9Z)/17:0cycw7c/17:0cycw7c) (PW_R004515)
Water + Hexanoyl-CoA => Coenzyme A + Hydrogen ion + Hexanoate (N-C6:0) (PMID 21988831)
PE(16:1(9Z)/17:0) + PE(18:1(9Z)/18:1(9Z)) => Ethanolamine + CL(16:1(9Z)/18:1(9Z)/17:0cycw7c/18:1(9Z)) (PW_R004518)
PE(16:0/18:0) + PG(16:0/17:0) => Ethanolamine + CL(18:1(9Z)/16:0/18:1(9Z)/19:0cycv8c) (PW_R004519)
PG(16:1(9Z)/18:1(9Z)) + PE(17:0cycw7c/17:0cycw7c) => Ethanolamine + CL(16:1(9Z)/18:1(9Z)/17:0cycw7c/17:0cycw7c) (PW_R004520)
PG(18:1(9Z)/18:1(9Z)) + PE(16:1(9Z)/17:0) => Ethanolamine + CL(16:1(9Z)/18:1(9Z)/17:0cycw7c/18:1(9Z)) (PW_R004521)
PE(17:0/16:0) + PG(16:0/16:0) => Ethanolamine + CL(18:1(9Z)/16:0/19:0cycv8c/16:0) (PW_R004522)
PG(18:1(9Z)/18:1(9Z)) + PE(16:1(9Z)/14:0) => CL(16:1(9Z)/18:1(9Z)/18:1(9Z)/14:0) + Ethanolamine (PW_R004524)
PG(16:1(9Z)/16:1(9Z)) + PE(18:1(9Z)/18:1(9Z)) => CL(16:1(9Z)/18:1(9Z)/18:1(9Z)/16:1(9Z)) + Ethanolamine (PW_R004527)
PG(18:1(9Z)/18:1(9Z)) + PE(16:1(9Z)/17:0) => Ethanolamine + CL(16:1(9Z)/18:1(9Z)/18:1(9Z)/17:0cycw7c) (PW_R004529)
PG(18:1(9Z)/18:1(9Z)) + PE(16:1(9Z)/18:1(9Z)) => CL(16:1(9Z)/18:1(9Z)/18:1(9Z)/18:1(9Z)) + Ethanolamine (PW_R004531)
PG(18:1(9Z)/18:1(9Z)) + PE(16:1(9Z)/19:iso) => Ethanolamine + CL(16:1(9Z)/18:1(9Z)/18:1(9Z)/19:0cycv8c) (PW_R004533)
Water + (2E)-Hexadecenoyl-CoA => Coenzyme A + Hydrogen ion + Hexadecenoate (n-C16:1) (PMID 21988831)
PG(16:1(9Z)/16:1(9Z)) + PE(18:1(9Z)/19:iso) => Ethanolamine + CL(16:1(9Z)/18:1(9Z)/19:0cycv8c/16:1(9Z)) (PW_R004534)
PE(17:0/16:0) + PG(16:0/16:0) => Ethanolamine + CL(18:1(9Z)/16:1(9Z)/16:1(9Z)/19:0cycv8c) (PW_R004536)
PG(18:1(9Z)/18:1(9Z)) + PE(16:1(9Z)/19:iso) => CL(16:1(9Z)/18:1(9Z)/19:0cycv8c/18:1(9Z)) + Ethanolamine (PW_R004538)
PE(19:iso/19:iso) + PG(16:1(9Z)/18:1(9Z)) => Ethanolamine + CL(16:1(9Z)/18:1(9Z)/19:0cycv8c/19:0cycv8c) (PW_R004539)
PG(14:0/14:0) + PE(16:1(9Z)/19:iso) => Ethanolamine + CL(16:1(9Z)/19:0cycv8c/14:0/14:0) (PW_R004542)
PE(19:0/17:0) + PG(14:0/14:0) => Ethanolamine + CL(18:1(9Z)/16:1(9Z)/18:1(9Z)/16:1(9Z)) (PW_R004544)
PG(16:1(9Z)/16:1(9Z)) + PE(14:0/19:iso) => Ethanolamine + CL(16:1(9Z)/19:0cycv8c/14:0/16:1(9Z)) (PW_R004545)
PG(14:0/16:1(9Z)) + PE(19:iso/19:iso) => Ethanolamine + CL(16:1(9Z)/19:0cycv8c/14:0/19:0cycv8c) (PW_R004546)
PE(14:0/19:iso) + PG(16:1(9Z)/16:1(9Z)) => Ethanolamine + CL(16:1(9Z)/19:0cycv8c/16:1(9Z)/14:0) (PW_R004549)
PE(17:0/16:0) + PG(16:0/16:0) => Ethanolamine + CL(18:1(9Z)/16:1(9Z)/19:0cycv8c/16:1(9Z)) (PW_R004550)
Water + (2E)-Tetradecenoyl-CoA => Coenzyme A + Hydrogen ion + Tetradecenoate (N-C14:1) (PMID 21988831)
PG(16:1(9Z)/16:1(9Z)) + PE(17:0cycw7c/19:iso) => Ethanolamine + CL(16:1(9Z)/19:0cycv8c/16:1(9Z)/17:0cycw7c) (PW_R004551)
PG(16:1(9Z)/16:1(9Z)) + PE(19:iso/19:iso) => CL(16:1(9Z)/19:0cycv8c/16:1(9Z)/19:0cycv8c) + Ethanolamine (PW_R004553)
PG(16:1(9Z)/16:1(9Z)) + PE(17:0cycw7c/19:iso) => Ethanolamine + CL(16:1(9Z)/19:0cycv8c/17:0cycw7c/16:1(9Z)) (PW_R004555)
PG(16:1(9Z)/19:iso) + PE(17:0cycw7c/17:0cycw7c) => Ethanolamine + CL(16:1(9Z)/19:0cycv8c/17:0cycw7c/17:0cycw7c) (PW_R004557)
PG(16:1(9Z)/19:iso) + PE(17:0cycw7c/19:iso) => Ethanolamine + CL(16:1(9Z)/19:0cycv8c/17:0cycw7c/19:0cycv8c) (PW_R004559)
PE(17:0/16:0) + PG(16:0/16:0) => Ethanolamine + CL(18:1(9Z)/17:0cycw7c/17:0cycw7c/17:0cycw7c) (PW_R004562)